Nitrogen metabolism in Acetobacter pomorum
Subsystem of Ankrah2021 - Genome scale metabolic model of Drosophila gut microbe Acetobacter pomorum (BioModels MODEL2002040003), a genome-scale metabolic model of Acetobacter pomorum. It holds 4 reactions and 1 gene.

1. Nitric oxide dioxygenase, EC 1.14.12.17
   Nicotinamide adenine dinucleotide - reduced + 2 Nitric oxide + 2 O2 → H+ + Nicotinamide adenine dinucleotide + 2 Nitrate  (cytoplasm)
   Genes: ApDm4_2114

2. Nitric oxide dioxygenase, EC 1.14.12.17
   Nicotinamide adenine dinucleotide phosphate - reduced + 2 Nitric oxide + 2 O2 → H+ + Nicotinamide adenine dinucleotide phosphate + 2 Nitrate  (cytoplasm)
   Genes: ApDm4_2114

3. Nitrate reductase (Ubiquinol-8), EC 1.7.99.4, 1.7.5.1
   Nitrate [periplasm] + Ubiquinol-8 [cytoplasm] → H2O [periplasm] + Nitrite [periplasm] + Ubiquinone-8 [cytoplasm]

4. Nitrite Reductase (NADH), EC 1.7.1.4
   5 H+ + 3 Nicotinamide adenine dinucleotide - reduced + Nitrite → 2 H2O + 3 Nicotinamide adenine dinucleotide + Ammonium  (cytoplasm)